Complex: MLL2 complex
Species: Homo sapiens
Database: CORUM
Description: Corresponding to protein Menin, the authors refer to isoform 2 of Uniprot: O00255 (O00255-2).The authors did not specify the proteins HCFC1 and HCFC2. Both proteins are shown alternatively.
Functions: nucleus; chromatin organization; regulation of DNA-templated transcription; histone H3 methyltransferase activity
Cell line: HeLa nuclear extracts
Purification: mass spectrometry studies of complexes; pull down
Reference: PMID 23508102

Subunits (10):
- DPY30 (dpy-30 histone methyltransferase complex regulatory subunit): Protein dpy-30 homolog; 6 copies
- ASH2L (ASH2 like, histone lysine methyltransferase complex subunit): Set1/Ash2 histone methyltransferase complex subunit ASH2
- HCFC1 (host cell factor C1): Host cell factor 1
- RBBP5 (RB binding protein 5, histone lysine methyltransferase complex subunit): Retinoblastoma-binding protein 5
- OGT (O-linked N-acetylglucosamine (GlcNAc) transferase): UDP-N-acetylglucosamine--peptide N-acetylglucosaminyltransferase 110 kDa subunit
- MEN1 (menin 1): Menin
- PSIP1 (PC4 and SRSF1 interacting protein 1): PC4 and SFRS1-interacting protein
- HCFC2 (host cell factor C2): Host cell factor 2
- WDR5 (WD repeat domain 5): WD repeat-containing protein 5
- KMT2D (lysine methyltransferase 2D): Histone-lysine N-methyltransferase 2D
